Organism: Homo sapiens
Source: PhosphoSitePlus regulatory sites

Modified sites with a known effect (1):
- S33 phosphorylation: FIPQRRKsVAGEIVL | function: molecular association, regulation; enzymatic activity, inhibited; protein conformation | protein binding: PNPLA2 (disrupted) | PMID 36323699

Protein: HSD17B13 (hydroxysteroid 17-beta dehydrogenase 13)
Protein type: EC 1.1.-.-; Oxidoreductase; Secreted; Secreted, signal peptide
UniProt: Q7Z5P4
